Possible Homo sapiens genes, matched automatically to the figure's text: EGF, NGF, LIF, EGFR, WNK1, SRC, SH2D2A, GAB1, BAD, FOXO3, AKT1, MYC

Caption: Specific elements of the canonical pathway for modulation of gene expression that are activated after 15 min of exposure of U118MG cells to 25 µM of PK 11195, as uncovered by “Regulator Effects” analytic (IPA®). The gene products of the genes WNK1, FOS, SGK, and MYC that are activated by the translocator protein (TSPO) ligand PK 11195 all are part of canonical pathways that converge on the final function of gene expression regulation. Furthermore, the statistically significant enhancements of expressions of the genes WNK1, FOS, SGK, and MYC all peak within one hour of exposure to PK 11195 (see ).
Paper: Classical and Novel TSPO Ligands for the Mitochondrial TSPO Can Modulate Nuclear Gene Expression: Implications for Mitochondrial Retrograde Signaling. Nasra Yasin, et al. Int J Mol Sci. 2017 Apr;18(4):786. PMC5412370, F1
Pathway figure: Specific elements of the canonical pathway for modulation of gene expression that are activated after 15 min of exposure of U118MG cells to 25 µM of PK 11195, as uncovered by “Regulator Effects” analytic (IPA®)
